Equation: ATP + H2O + 4 H(+)(in) = ADP + phosphate + 5 H(+)(out)
Left side:
- ATP [ATP(4−)]: CHEBI:30616; formula C10H12N5O13P3, charge -4; SMILES Nc1ncnc2c1ncn2[C@@H]1O[C@H](COP(=O)([O-])OP(=O)([O-])OP(=O)([O-])[O-])[C@@H](O)[C@H]1O
- H2O [water]: CHEBI:15377; formula H2O, charge 0; SMILES O
- 4 x H(+) [hydron] (inside): CHEBI:15378; formula H, charge 1; SMILES [H+]
Right side:
- ADP [ADP(3−)]: CHEBI:456216; formula C10H12N5O10P2, charge -3; SMILES Nc1ncnc2c1ncn2[C@@H]1O[C@H](COP(=O)([O-])OP(=O)([O-])[O-])[C@@H](O)[C@H]1O
- phosphate [hydrogenphosphate]: CHEBI:43474; formula HO4P, charge -2; SMILES O=P([O-])([O-])O
- 5 x H(+) [hydron] (outside): CHEBI:15378; formula H, charge 1; SMILES [H+]
Reaction SMILES (left to right): NC1=NC=NC2=C1N=CN2[C@@H]1O[C@H](COP(=O)([O-])OP(=O)([O-])OP(=O)([O-])[O-])[C@@H](O)[C@H]1O.[H]O[H].[H+].[H+].[H+].[H+]>>NC1=NC=NC2=C1N=CN2[C@@H]1O[C@H](COP(=O)([O-])OP(=O)([O-])[O-])[C@@H](O)[C@H]1O.O=P([O-])([O-])O.[H+].[H+].[H+].[H+].[H+]
Status: approved, transport across a membrane, chemically balanced.

- Listeria monocytogenes serotype 4b (strain F2365): atpA2 (Q71WP7; by sequence model); atpD2 (Q71WP9; by sequence model); atpD1 (Q724W4; by sequence model); atpA1 (Q724W6; by sequence model)
- Listeria monocytogenes serovar 1/2a (strain ATCC BAA-679 / EGD-e): atpA2 (Q8Y4C0; by sequence model); atpD2 (Q8Y4C1; by sequence model); atpD1 (Q8YAM6; by sequence model); atpA1 (Q8YAM8; by sequence model)
- Listeria welshimeri serovar 6b (strain ATCC 35897 / DSM 20650 / CCUG 15529 / CIP 8149 / NCTC 11857 / SLCC 5334 / V8): atpA1 (A0AFQ9; by sequence model); atpD1 (A0AFR1; by sequence model); atpD2 (A0ALL3; by sequence model); atpA2 (A0ALL5; by sequence model)
- Lobularia maritima (Sweet alyssum) (Alyssum maritimum): atpA (A4QLH9; by sequence model); atpB (A4QLK1; by sequence model)
- Lolium perenne (Perennial ryegrass): atpA (A8Y9G7; by sequence model); atpB (A8Y9H7; by sequence model)
- Lonchitis hirsuta (Tomato fern): atpB (O03073; by sequence model)
- Lotus japonicus (Lotus corniculatus var. japonicus): atpA (Q9BBS3; by sequence model); atpB (Q9BBU0; by sequence model)
- Lysinibacillus sphaericus (strain C3-41): atpA (B1HM54; by sequence model); atpD (B1HM56; by sequence model)
- Macrococcoides caseolyticum (strain JCSC5402) (Macrococcus caseolyticus): atpD (B9E8E6; by sequence model); atpA (B9E8E8; by sequence model)
- Magnetococcus marinus (strain ATCC BAA-1437 / JCM 17883 / MC-1): atpD (A0LDA0; by sequence model); atpA (A0LDA2; by sequence model)
- Magnolia tripetala (Umbrella-tree) (Magnolia virginiana var. tripetala): atpB (Q9MU41; by sequence model)
- Malacoplasma penetrans (strain HF-2) (Mycoplasma penetrans): atpD (Q8EWY8); atpA (Q8EWZ0; by sequence model)
- Manduca sexta (Tobacco hawkmoth) (Tobacco hornworm): VHAA (P31400; by similarity)
- Manihot esculenta (Cassava) (Jatropha manihot): atpA (B1NWD5; by sequence model); atpB (B1NWF7; by sequence model)
- Mannheimia succiniciproducens (strain KCTC 0769BP / MBEL55E): atpA (Q65Q05; by sequence model); atpD (Q65Q07; by sequence model)
- Marchantia polymorpha (Common liverwort) (Marchantia aquatica): atpA (P06283; by sequence model); atpB (P06284; by sequence model); YMF19 (P38462)
- Maricaulis maris (strain MCS10) (Caulobacter maris): atpA (Q0AKV8; by sequence model); atpD (Q0AKW0; by sequence model)
- Marinobacter nauticus (strain ATCC 700491 / DSM 11845 / VT8) (Marinobacter aquaeolei): atpD (A1U7H4; by sequence model); atpA (A1U7H6; by sequence model)
- Marinomonas sp. (strain MWYL1): atpD1 (A6VWP9; by sequence model); atpA1 (A6VWQ6; by sequence model); atpD2 (A6W3S8; by sequence model); atpA2 (A6W3T0; by sequence model)
- Medicago sativa (Alfalfa): atpB (Q9TKI7; by sequence model)
- Mesocricetus auratus (Golden hamster): ATP6V1A (P86205; by similarity); ATP5F1B (Q0QEP2; physiological direction right-to-left; by similarity)
- Mesomycoplasma hyopneumoniae (strain 232) (Mycoplasma hyopneumoniae): atpD (Q601Z5; by sequence model); atpA (Q601Z7; by sequence model)
- Mesomycoplasma hyopneumoniae (strain 7448) (Mycoplasma hyopneumoniae): atpD (Q4A8V9; by sequence model); atpA (Q4A8W1; by sequence model)
- Mesomycoplasma hyopneumoniae (strain J / ATCC 25934 / NCTC 10110) (Mycoplasma hyopneumoniae): atpD (Q4AAV7; by sequence model); atpA (Q4AAV9; by sequence model)
- Mesoplasma florum (strain ATCC 33453 / NBRC 100688 / NCTC 11704 / L1) (Acholeplasma florum): atpD (Q6F202; by sequence model); atpA (Q6F204; by sequence model)
- Mesorhizobium japonicum (strain LMG 29417 / CECT 9101 / MAFF 303099) (Mesorhizobium loti (strain MAFF 303099)): atpA (Q98EV6; by sequence model); atpD (Q98EV8; by sequence model)
- Mesostigma viride (Green alga): atpA (Q9MUT2; by sequence model); atpB (Q9MUT5; by sequence model)
- Metallosphaera sedula (strain ATCC 51363 / DSM 5348 / JCM 9185 / NBRC 15509 / TH2): atpA (A4YI05; by sequence model)
- Metamycoplasma arthritidis (strain 158L3-1) (Mycoplasma arthritidis): atpA (B3PLV6; by sequence model)
- Methanobrevibacter smithii (strain ATCC 35061 / DSM 861 / OCM 144 / PS): atpA (A5UKB2; by sequence model)
- Methanocaldococcus jannaschii (strain ATCC 43067 / DSM 2661 / JAL-1 / JCM 10045 / NBRC 100440) (Methanococcus jannaschii): atpA (Q57670; physiological direction left-to-right; curator inference; PMID:12768457)
- Methanocella arvoryzae (strain DSM 22066 / NBRC 105507 / MRE50): atpA (Q0W363; by sequence model)
- Methanococcoides burtonii (strain DSM 6242 / NBRC 107633 / OCM 468 / ACE-M): atpA (Q12WL1; by sequence model)
- Methanococcus aeolicus (strain ATCC BAA-1280 / DSM 17508 / OCM 812 / Nankai-3): atpA (A6UT35; by sequence model)
- Methanococcus maripaludis (strain C5 / ATCC BAA-1333): atpA (A4FXD4; by sequence model)
- Methanococcus maripaludis (strain C6 / ATCC BAA-1332): atpA (A9AAQ4; by sequence model)
- Methanococcus maripaludis (strain C7 / ATCC BAA-1331): atpA (A6VFZ2; by sequence model)
- Methanococcus maripaludis (strain DSM 14266 / JCM 13030 / NBRC 101832 / S2 / LL): atpA (Q6LYE7; by sequence model)
- Methanococcus vannielii (strain ATCC 35089 / DSM 1224 / JCM 13029 / OCM 148 / SB): atpA (A6UP54; by sequence model)
- Methanocorpusculum labreanum (strain ATCC 43576 / DSM 4855 / Z): atpA (A2SST5; by sequence model)
- Methanoculleus marisnigri (strain ATCC 35101 / DSM 1498 / JR1): atpA (A3CS71; by sequence model)
- Methanopyrus kandleri (strain AV19 / DSM 6324 / JCM 9639 / NBRC 100938): atpA (Q8TWL6; by sequence model)
- Methanoregula boonei (strain DSM 21154 / JCM 14090 / 6A8): atpA (A7IAU8; by sequence model)
- Methanosarcina acetivorans (strain ATCC 35395 / DSM 2834 / JCM 12185 / C2A): atpA (Q8TIJ1; by sequence model)
- Methanosarcina barkeri: atpA (P22662; by sequence model)
- Methanosarcina barkeri (strain Fusaro / DSM 804): atpA (Q46FH3; by sequence model)
- Methanosarcina mazei (strain ATCC BAA-159 / DSM 3647 / Goe1 / Go1 / JCM 11833 / OCM 88) (Methanosarcina frisia): atpA (Q60186; physiological direction right-to-left; by sequence model; PMID:8702544)
- Methanosphaera stadtmanae (strain ATCC 43021 / DSM 3091 / JCM 11832 / MCB-3): atpA (Q2NF87; by sequence model)
- Methanospirillum hungatei JF-1 (strain ATCC 27890 / DSM 864 / NBRC 100397 / JF-1): atpA2 (Q2FL43; by sequence model); atpA1 (Q2FP52; by sequence model); atpA3 (Q2FQE9; by sequence model)
- Methanothermobacter thermautotrophicus (strain ATCC 29096 / DSM 1053 / JCM 10044 / NBRC 100330 / Delta H) (Methanobacterium thermoautotrophicum): atpA (O27036; by sequence model)
- Methanothrix thermoacetophila (strain DSM 6194 / JCM 14653 / NBRC 101360 / PT) (Methanosaeta thermophila): atpA (A0B9K2; by sequence model)
- Methylibium petroleiphilum (strain ATCC BAA-1232 / LMG 22953 / PM1): atpA (A2SC68; by sequence model); atpD (A2SC70; by sequence model)
- Methylobacillus flagellatus (strain ATCC 51484 / DSM 6875 / VKM B-1610 / KT): atpA (Q1GXM8; by sequence model); atpD (Q1GXN0; by sequence model)
- Methylobacterium nodulans (strain LMG 21967 / CNCM I-2342 / ORS 2060): atpA (B8IN03; by sequence model)
- Methylobacterium radiotolerans (strain ATCC 27329 / DSM 1819 / JCM 2831 / NBRC 15690 / NCIMB 10815 / 0-1): atpA (B1LVH1; by sequence model)
- Methylobacterium sp. (strain 4-46): atpA (B0UE41; by sequence model)
- Methylocella silvestris (strain DSM 15510 / CIP 108128 / LMG 27833 / NCIMB 13906 / BL2): atpA (B8EQP9; by sequence model)
- Methylococcus capsulatus (strain ATCC 33009 / NCIMB 11132 / Bath): atpA2 (Q603U2; by sequence model); atpD (Q60CR4; by sequence model); atpA1 (Q60CR6; by sequence model)
- Methylorubrum extorquens (strain CM4 / NCIMB 13688) (Methylobacterium extorquens): atpA (B7KUA4; by sequence model)
- Methylorubrum extorquens (strain PA1) (Methylobacterium extorquens): atpA (A9W2R3; by sequence model)
- Methylorubrum populi (strain ATCC BAA-705 / NCIMB 13946 / BJ001) (Methylobacterium populi): atpA (B1ZEE9; by sequence model)
- Microcystis aeruginosa (strain NIES-843 / IAM M-2473): atpD (B0JFM7; by sequence model); atpA (B0JWV1; by sequence model)
- Microlepia platyphylla (Plate fern) (Davallia platyphylla): atpB (O03074; by sequence model)
- Microlepia szechuanica (Fern): atpB (O03075; by sequence model)
- Montinia caryophyllacea (Wild clove bush): atpB (Q8MBF7; by sequence model)
- Moorella thermoacetica (strain ATCC 39073 / JCM 9320): atpA (Q2RFX7; by sequence model); atpD (Q2RFX9; by sequence model)
- Morus indica (Mulberry): atpB (Q09X10; by sequence model); atpA (Q09X32; by sequence model)
- Mycobacterium avium (strain 104): atpA (A0QCX6; by sequence model); atpD (A0QCX8; by sequence model)
- Mycobacterium bovis (strain ATCC BAA-935 / AF2122/97): atpA (P63674; by sequence model); atpD (P63678; by sequence model)
- Mycobacterium bovis (strain BCG / Pasteur 1173P2): atpA (A1KI96; by sequence model); atpD (A1KI98; by sequence model)
- Mycobacterium bovis (strain BCG / Tokyo 172 / ATCC 35737 / TMC 1019): atpA (C1AMV2; by sequence model); atpD (C1AMV4; by sequence model)
- Mycobacterium leprae (strain Br4923): atpA (B8ZR40; by sequence model)
- Mycobacterium leprae (strain TN): atpD (P45823; by sequence model); atpA (P45825; by sequence model)
- Mycobacterium marinum (strain ATCC BAA-535 / M): atpD (B2HQK2; by sequence model); atpA (B2HQK4; by sequence model)
- Mycobacterium sp. (strain JLS): atpD (A3Q3B1; by sequence model); atpA (A3Q3B3; by sequence model)
- Mycobacterium sp. (strain KMS): atpD (A1UJY4; by sequence model); atpA (A1UJY6; by sequence model)
- Mycobacterium sp. (strain MCS): atpA (Q1B551; by sequence model); atpD (Q1B553; by sequence model)
- Mycobacterium tuberculosis (strain ATCC 25177 / H37Ra): atpA (A5U207; by sequence model); atpD (A5U209; by sequence model)
- Mycobacterium tuberculosis (strain ATCC 25618 / H37Rv): atpD (P9WPU5; by sequence model); atpA (P9WPU7; by sequence model)
- Mycobacterium tuberculosis (strain CDC 1551 / Oshkosh): atpD (P9WPU4; by sequence model); atpA (P9WPU6; by sequence model)
- Mycobacterium ulcerans (strain Agy99): atpD (A0PUK0; by sequence model); atpA (A0PUK2; by sequence model)
- Mycobacteroides abscessus (strain ATCC 19977 / DSM 44196 / CCUG 20993 / CIP 104536 / JCM 13569 / NCTC 13031 / TMC 1543 / L948) (Mycobacterium abscessus): atpA (B1MLW0; by sequence model)
- Mycolicibacterium gilvum (strain PYR-GCK) (Mycobacterium gilvum (strain PYR-GCK)): atpA (A4T8K0; by sequence model); atpD (A4T8K2; by sequence model)
- Mycolicibacterium paratuberculosis (strain ATCC BAA-968 / K-10) (Mycobacterium paratuberculosis): atpA (Q73X57; by sequence model); atpD (Q73X59; by sequence model)
- Mycolicibacterium smegmatis (strain ATCC 700084 / mc(2)155) (Mycobacterium smegmatis): atpD (A0R200; by sequence model); atpA (A0R202; by sequence model)
- Mycolicibacterium vanbaalenii (strain DSM 7251 / JCM 13017 / BCRC 16820 / KCTC 9966 / NRRL B-24157 / PYR-1) (Mycobacterium vanbaalenii): atpD (A1TD55; by sequence model); atpA (A1TD57; by sequence model)
- Mycoplasma capricolum subsp. capricolum (strain California kid / ATCC 27343 / NCTC 10154): atpD (Q2ST34; by sequence model); atpA (Q2ST36; by sequence model)
- Mycoplasma mobile (strain ATCC 43663 / 163K / NCTC 11711) (Mesomycoplasma mobile): atpA (Q6KI79; by sequence model); atpD (Q6KI82; by sequence model)
- Mycoplasma mycoides subsp. mycoides SC (strain CCUG 32753 / NCTC 10114 / PG1): atpA (Q6MS92; by sequence model); atpD (Q6MS94; by sequence model)
- Mycoplasmoides gallisepticum (strain R(low / passage 15 / clone 2)) (Mycoplasma gallisepticum): atpA (P33252; by sequence model); atpD (P33253; by sequence model)
- Mycoplasmoides genitalium (strain ATCC 33530 / DSM 19775 / NCTC 10195 / G37) (Mycoplasma genitalium): atpD (P47639; by sequence model); atpA (P47641; by sequence model)
- Mycoplasmoides pneumoniae (strain ATCC 29342 / M129 / Subtype 1) (Mycoplasma pneumoniae): atpA (Q50329; by sequence model); atpD (Q50331; by sequence model)
- Mycoplasmopsis agalactiae (strain NCTC 10123 / CIP 59.7 / PG2) (Mycoplasma agalactiae): atpA (A5IYE3; by sequence model)
- Mycoplasmopsis pulmonis (strain UAB CTIP) (Mycoplasma pulmonis): atpD2 (Q98QB6; by sequence model); atpA2 (Q98QB7; by sequence model); atpA1 (Q98QU3; by sequence model); atpD1 (Q98QU5; by sequence model)
- Mycoplasmopsis synoviae (strain 53) (Mycoplasma synoviae): atpA (Q4A602; by sequence model); atpD (Q4A604; by sequence model)
- Myristica fragrans (Nutmeg): atpB (Q9MU30; by sequence model)
- Myxococcus xanthus: atpA (Q07405; by sequence model)
- Myxococcus xanthus (strain DK1622): atpA (Q1CWT2; by sequence model); atpD (Q1CX36; by sequence model)
- Nandina domestica (Heavenly bamboo): atpB (Q09FV4; by sequence model); atpA (Q09FX6; by sequence model)
- Nanoarchaeum equitans (strain Kin4-M): atpA (Q74MJ7; by sequence model)
- Nasturtium officinale (Watercress) (Rorippa nasturtium-aquaticum): atpA (A4QLR8; by sequence model); atpB (A4QLU0; by sequence model)
- Natranaerobius thermophilus (strain ATCC BAA-1301 / DSM 18059 / JW/NM-WN-LF): atpA (B2A3G4; by sequence model)
- Natronomonas pharaonis (strain ATCC 35678 / DSM 2160 / CIP 103997 / JCM 8858 / NBRC 14720 / NCIMB 2260 / Gabara) (Halobacterium pharaonis): atpA (Q3ITC8; by sequence model)
- Nautilia profundicola (strain ATCC BAA-1463 / DSM 18972 / AmH): atpD (B9L7Y7; by sequence model)
- Neisseria gonorrhoeae (strain ATCC 700825 / FA 1090): atpD (Q5F4Z0; by sequence model); atpA (Q5F4Z2; by sequence model)
- Neisseria gonorrhoeae (strain NCCP11945): atpD (B4RJG0; by sequence model)
- Neisseria meningitidis serogroup A / serotype 4A (strain DSM 15465 / Z2491): atpD (Q9JW70; by sequence model); atpA (Q9JW72; by sequence model)
- Neisseria meningitidis serogroup B (strain ATCC BAA-335 / MC58): atpA (Q9JXQ0; by sequence model); atpD (Q9JXQ2; by sequence model)
- Neisseria meningitidis serogroup C (strain 053442): atpA (A9M121; by sequence model); atpD (A9M123; by sequence model)
- Neisseria meningitidis serogroup C / serotype 2a (strain ATCC 700532 / DSM 15464 / FAM18): atpD (A1KW11; by sequence model); atpA (A1KW13; by sequence model)
- Nephroselmis olivacea (Green alga): atpA (Q9TL16; by sequence model); atpB (Q9TL34; by sequence model)
- Neurospora crassa (strain ATCC 24698 / 74-OR23-1A / CBS 708.71 / DSM 1257 / FGSC 987): vma-1 (P11592; by similarity); atp-2 (P23704)
- Nicotiana plumbaginifolia (Leadwort-leaved tobacco) (Tex-Mex tobacco): ATPB (P17614); atpB (P69370; by sequence model)
- Nicotiana quadrivalvis var. bigelovii (Indian tobacco) (Nicotiana bigelovii): atpB (P69369; by sequence model)
- Nicotiana rustica (Aztec tobacco): atpB (P26530; by sequence model)
- Nicotiana sp. (Tobacco): atpB (P26531; by sequence model)
- Nicotiana sylvestris (Wood tobacco) (South American tobacco): atpA (Q3C1H4; by sequence model); atpB (Q3C1J5; by sequence model)
- Nicotiana tabacum (Common tobacco): atpA (P00823; by sequence model); atpB (P00826; by sequence model)
- Nicotiana tomentosiformis (Tobacco): atpB (Q33C27; by sequence model); atpA (Q33C53; by sequence model)
- Nitratidesulfovibrio vulgaris (strain ATCC 29579 / DSM 644 / CCUG 34227 / NCIMB 8303 / VKM B-1760 / Hildenborough) (Desulfovibrio vulgaris): atpA (Q72E02; by sequence model); atpD (Q72E04; by sequence model)
- Nitratidesulfovibrio vulgaris (strain DP4) (Desulfovibrio vulgaris): atpA (A1VFJ3; by sequence model); atpD (A1VFJ5; by sequence model)
- Nitratidesulfovibrio vulgaris (strain DSM 19637 / Miyazaki F) (Desulfovibrio vulgaris): atpA (B8DRD0; by sequence model); atpD (B8DRD2; by sequence model)
- Nitratiruptor sp. (strain SB155-2): atpD (A6Q4C0; by sequence model); atpA (A6Q4C2; by sequence model)
- Nitrobacter hamburgensis (strain DSM 10229 / NCIMB 13809 / X14): atpA (Q1QQS5; by sequence model); atpD (Q1QQS8; by sequence model)
- Nitrobacter winogradskyi (strain ATCC 25391 / DSM 10237 / CIP 104748 / NCIMB 11846 / Nb-255): atpD (Q3SVJ1; by sequence model); atpA (Q3SVJ4; by sequence model)
- Nitrosococcus oceani (strain ATCC 19707 / BCRC 17464 / JCM 30415 / NCIMB 11848 / C-107): atpA (Q3J6M9; by sequence model); atpD (Q3J6N1; by sequence model); atpA (Q3J9F3; by sequence model)
- Nitrosomonas europaea (strain ATCC 19718 / CIP 103999 / KCTC 2705 / NBRC 14298): atpD (Q82XP8; by sequence model); atpA (Q82XQ0; by sequence model)
- Nitrosomonas eutropha (strain DSM 101675 / C91 / Nm57): atpA2 (Q0AEI9; by sequence model); atpD2 (Q0AEJ6; by sequence model); atpD1 (Q0AJB0; by sequence model); atpA1 (Q0AJB2; by sequence model)
- Nitrosopumilus maritimus (strain SCM1): atpA (A9A2R0; by sequence model)
- Nitrosospira multiformis (strain ATCC 25196 / NCIMB 11849 / C 71): atpD2 (Q2Y8G2; by sequence model); atpA2 (Q2Y8G9; by sequence model); atpD1 (Q2YCA3; by sequence model); atpA1 (Q2YCA5; by sequence model)
- Nocardia farcinica (strain IFM 10152): atpD (Q5Z0Y1; by sequence model); atpA (Q5Z0Y3; by sequence model)
- Nocardioides sp. (strain ATCC BAA-499 / JS614): atpA (A1SHI9; by sequence model); atpD (A1SHJ1; by sequence model)
- Nostoc punctiforme (strain ATCC 29133 / PCC 73102): atpD (B2IUL2; by sequence model); atpA (B2J058; by sequence model)
- Nostoc sp. (strain PCC 7120 / SAG 25.82 / UTEX 2576): atpD (P06540; by sequence model); atpA (P12405; by sequence model)
- Novosphingobium aromaticivorans (strain ATCC 700278 / DSM 12444 / CCUG 56034 / CIP 105152 / NBRC 16084 / F199): atpD (Q2G5N5; by sequence model); atpA (Q2G5N7; by sequence model)
- Nuphar advena (Common spatterdock) (Nuphar lutea subsp. advena): atpA (A1XFU0; by sequence model)
- Nymphaea alba (White water-lily) (Castalia alba): atpA (Q6EW63; by sequence model); atpB (Q6EW72; by sequence model)
- Nymphaea odorata (White water lily): atpB (Q9MU26; by sequence model)
- Nypa fruticans (Nypa palm): atpB (Q9BA85; by sequence model)
- Oceanobacillus iheyensis (strain DSM 14371 / CIP 107618 / JCM 11309 / KCTC 3954 / HTE831): atpA (Q8EM81; by sequence model); atpD (Q8EM83; by sequence model)
- Ochrosphaera neapolitana: atpA (Q40611; by sequence model); atpD (Q40612; by sequence model)
- Oenococcus oeni (strain ATCC BAA-331 / PSU-1): atpD (Q04G20; by sequence model); atpA (Q04G22; by sequence model)
- Oenothera argillicola (Appalachian evening primrose): atpB (B0Z4L0; by sequence model); atpA (B0Z4N2; by sequence model)
- Oenothera berteroana (Bertero's evening primrose): YMF19 (P08746)
- Oenothera biennis (German evening primrose) (Onagra biennis): atpB (B0Z4U4; by sequence model); atpA (B0Z4W6; by sequence model)
- Oenothera elata subsp. hookeri (Hooker's evening primrose) (Oenothera hookeri): atpA (Q9MTL7; by sequence model); atpB (Q9MTP7; by sequence model)
- Oenothera glazioviana (Large-flowered evening primrose) (Oenothera erythrosepala): atpB (B0Z528; by sequence model); atpA (B0Z550; by sequence model)
- Oenothera parviflora (Small-flowered evening primrose) (Oenothera cruciata): atpB (B0Z5B2; by sequence model); atpA (B0Z5D4; by sequence model)
- Oleidesulfovibrio alaskensis (strain ATCC BAA-1058 / DSM 17464 / G20) (Desulfovibrio alaskensis): atpA (Q313V8; by sequence model); atpD (Q313W0; by sequence model)
- Olimarabidopsis pumila (Dwarf rocket) (Arabidopsis griffithiana): atpA (A4QJR8; by sequence model); atpB (A4QJU0; by sequence model)
- Oltmannsiellopsis viridis (Marine flagellate) (Oltmannsiella viridis): atpA (Q20EV9; by sequence model); atpB (Q20EW8; by sequence model)
- Orientia tsutsugamushi (strain Boryong) (Rickettsia tsutsugamushi): atpA (A5CD07; by sequence model); atpD (A5CDA5; by sequence model)
- Orientia tsutsugamushi (strain Ikeda) (Rickettsia tsutsugamushi): atpD (B3CRK6; by sequence model); atpA (B3CSS9; by sequence model)
- Oryza nivara (Indian wild rice) (Oryza sativa f. spontanea): atpB (Q6ENG7; by sequence model); atpA (Q6ENH7; by sequence model)
- Oryza sativa (Rice): atpA (P0C2Z4; by sequence model); atpB (P0C2Z7; by sequence model)
- Oryza sativa subsp. indica (Rice): atpA (P0C2Z5; by sequence model); atpB (P0C2Z8; by sequence model)
- Oryza sativa subsp. japonica (Rice): atpA (P0C2Z6; by sequence model); atpB (P12085; by sequence model); ATPB (Q01859)
- Osmundastrum cinnamomeum (Cinnamon fern) (Osmunda cinnamomea): atpB (O03077)
- Ostreococcus tauri (Marine green alga): atpA (Q0P3K5; by sequence model); atpB (Q0P3P2; by sequence model)
- Paenarthrobacter aurescens (strain TC1): atpD (A1R7V3; by sequence model); atpA (A1R7V5; by sequence model)
- Panax ginseng (Korean ginseng): atpB (Q68RZ9; by sequence model); atpA (Q68S21; by sequence model)
- Parabacteroides distasonis (strain ATCC 8503 / DSM 20701 / CIP 104284 / JCM 5825 / NCTC 11152): atpA (A6L8N5; by sequence model); atpD (A6L8P2; by sequence model)
- Paraburkholderia xenovorans (strain LB400): atpD3 (Q13IW3; by sequence model); atpA3 (Q13IW9; by sequence model); atpA2 (Q13SQ0; by sequence model); atpD2 (Q13SQ2; by sequence model); atpD1 (Q13XV3; by sequence model); atpA1 (Q13XV9; by sequence model)
- Paracidovorax citrulli (strain AAC00-1) (Acidovorax citrulli): atpA (A1TJ39; by sequence model); atpD (A1TJ41; by sequence model)
- Paracoccus denitrificans (strain Pd 1222): atpA (A1B8N8; by sequence model); atpD (A1B8P0; by sequence model)
- Parafrankia sp. (strain EAN1pec): atpA (A8L3W3; by sequence model); atpD (A8L3W5; by sequence model)
- Paramagnetospirillum magneticum (strain ATCC 700264 / AMB-1) (Magnetospirillum magneticum): atpA (Q2VZN0; by sequence model); atpD (Q2VZN2; by sequence model)
- Parasynechococcus marenigrum (strain WH8102): atpD (Q7U8U7; by sequence model); atpA (Q7U8W5; by sequence model)
- Parvibaculum lavamentivorans (strain DS-1 / DSM 13023 / NCIMB 13966): atpA (A7HT50; by sequence model); atpD (A7HT52; by sequence model)
- Pasteurella multocida (strain Pm70): atpD (Q9CKW1; by sequence model); atpA (Q9CKW2; by sequence model)
- Pectinatus frisingensis: atpD (Q03235; by sequence model)
- Pectobacterium atrosepticum (strain SCRI 1043 / ATCC BAA-672) (Erwinia carotovora subsp. atroseptica): atpA (Q6CYJ3; by sequence model); atpD (Q6CYJ5; by sequence model)
- Pectobacterium carotovorum subsp. carotovorum (strain PC1): atpA (C6DJH0; by sequence model); atpD (C6DJH2; by sequence model)
- Pediococcus pentosaceus (strain ATCC 25745 / CCUG 21536 / LMG 10740 / 183-1w): atpA (Q03EL2; by sequence model); atpD (Q03EL4; by sequence model)
- Pelagibacter ubique (strain HTCC1062): atpA (Q4FP36; by sequence model); atpD (Q4FP38; by sequence model)
- Pelargonium hortorum (Common geranium) (Pelargonium inquinans x Pelargonium zonale): atpB (Q06FV3; by sequence model); atpA (Q06FX6; by sequence model)
- Pelobacter propionicus (strain DSM 2379 / NBRC 103807 / OttBd1): atpA1 (A1ALL5; by sequence model); atpD1 (A1ALL7; by sequence model); atpD2 (A1AP52; by sequence model)
- Pelodictyon phaeoclathratiforme (strain DSM 5477 / BU-1): atpD (B4SAN6; by sequence model); atpA (B4SGC7; by sequence model)
- Pelotomaculum thermopropionicum (strain DSM 13744 / JCM 10971 / SI): atpD (A5CYE2; by sequence model); atpA (A5CYE4; by sequence model)
- Penicillium glabrum (Penicillium frequentans): atp2 (P85446; curator inference)
- Peptococcus niger: atpD (P42467; by sequence model)
- Petrotoga mobilis (strain DSM 10674 / SJ95): atpD (A9BFX3; by sequence model); atpA (A9BFX5; by sequence model)
- Phaeodactylum tricornutum (strain CCAP 1055/1): atpB (A0T0D2; by sequence model); atpA (A0T0F1; by sequence model)
- Phalaenopsis aphrodite subsp. formosana (Moth orchid): atpB (Q3BAN5; by sequence model); atpA (Q3BAQ7; by sequence model)
- Phaseolus vulgaris (Kidney bean) (French bean): atpB (A4GG90; by sequence model); atpA (A4GGB2; by sequence model)
- Phenylobacterium zucineum (strain HLK1): atpA (B4RD45; by sequence model)
- Phocaeicola vulgatus (strain ATCC 8482 / DSM 1447 / JCM 5826 / CCUG 4940 / NBRC 14291 / NCTC 11154) (Bacteroides vulgatus): atpD (A6L4L7; by sequence model); atpA (A6L4M4; by sequence model)
- Phoenix dactylifera (Date palm): atpB (Q9BA86; by sequence model)
- Phormium tenax (New Zealand flax): atpB (Q95AD7; by sequence model)
- Photobacterium profundum (strain SS9): atpD2 (Q6LKZ6; by sequence model); atpA2 (Q6LKZ8; by sequence model); atpA1 (Q6LLG6; by sequence model); atpD1 (Q6LLG8; by sequence model)
- Photorhabdus laumondii subsp. laumondii (strain DSM 15139 / CIP 105565 / TT01) (Photorhabdus luminescens subsp. laumondii): atpA (Q7NA92; by sequence model); atpD (Q7NA94; by sequence model)
- Physcomitrium patens (Spreading-leaved earth moss) (Physcomitrella patens): atpB (P80658; by sequence model); atpA (Q6YXK3; by sequence model)
- Picea abies (Norway spruce) (Picea excelsa): atpB (O47037; by sequence model)
- Pinus koraiensis (Korean pine): atpB (Q85X24; by sequence model); atpA (Q85X67; by sequence model)
- Pinus pinaster (Maritime pine): ATPB (P81663; by sequence model)
- Pinus thunbergii (Japanese black pine) (Pinus thunbergiana): atpA (P41602; by sequence model); atpB (P41622; by sequence model)
- Piper cenocladum (Ant piper): atpB (Q06GQ3; by sequence model); atpA (Q06GS5; by sequence model)
- Pisum sativum (Garden pea) (Lathyrus oleraceus): atpB (P05037; by sequence model); atpA (P08215; by sequence model)
- Plasmodium falciparum (isolate 3D7): vapA (Q76NM6; by similarity)
- Platanus occidentalis (Sycamore) (American plane tree): atpB (Q09G39; by sequence model); atpA (Q09G61; by sequence model)
- Pleurastrum terricola (Filamentous green alga) (Leptosira terrestris): atpA (A6YG64; by sequence model); atpB (A6YGB6; by sequence model)
- Polaromonas naphthalenivorans (strain CJ2): atpA1 (A1VIV0; by sequence model); atpD1 (A1VIV2; by sequence model); atpA2 (A1VPQ8; by sequence model); atpD2 (A1VPR5; by sequence model)
- Polaromonas sp. (strain JS666 / ATCC BAA-500): atpD (Q12GQ0; by sequence model); atpA (Q12GQ2; by sequence model)
- Polynucleobacter asymbioticus (strain DSM 18221 / CIP 109841 / QLW-P1DMWA-1) (Polynucleobacter necessarius subsp. asymbioticus): atpA (A4SUT2; by sequence model); atpD (A4SUT4; by sequence model)
- Polynucleobacter necessarius subsp. necessarius (strain STIR1): atpA (B1XSD2; by sequence model); atpD (B1XSD4; by sequence model)
- Pongo abelii (Sumatran orangutan) (Pongo pygmaeus abelii): ATP6V1A (Q5R5H2; by similarity)
- Populus alba (White poplar): atpB (Q14FF0; by sequence model); atpA (Q14FH2; by sequence model)
- Populus euphratica (Euphrates poplar): atpA (P84582; by sequence model)
- Populus tremuloides (Quaking aspen): atpB (Q95FL8; by sequence model)
- Populus trichocarpa (Western balsam poplar) (Populus balsamifera subsp. trichocarpa): atpA (A4GYP3; by sequence model); atpB (A4GYR7; by sequence model)
- Porphyra purpurea (Red seaweed) (Ulva purpurea): atpA (P51242; by sequence model); atpB (P51259; by sequence model)
- Priestia megaterium (strain ATCC 12872 / QMB1551) (Bacillus megaterium): atpD (P12698; by sequence model); atpA (P17674; by sequence model)
- Prochlorococcus marinus (strain AS9601): atpD (A2BT12; by sequence model); atpA (A2BT25; by sequence model)
- Prochlorococcus marinus (strain MIT 9211): atpD (A9BCC6; by sequence model); atpA (A9BCD9; by sequence model)
- Prochlorococcus marinus (strain MIT 9215): atpD (A8G6T8; by sequence model); atpA (A8G6V1; by sequence model)
- Prochlorococcus marinus (strain MIT 9301): atpD (A3PES6; by sequence model); atpA (A3PET9; by sequence model)
- Prochlorococcus marinus (strain MIT 9303): atpA (A2C6X5; by sequence model); atpD (A2C6Z4; by sequence model)
- Prochlorococcus marinus (strain MIT 9312): atpA (Q318U1; by sequence model); atpD (Q318V4; by sequence model)
- Prochlorococcus marinus (strain MIT 9313): atpA (Q7V5S7; by sequence model); atpD (Q7V5U2; by sequence model)
- Prochlorococcus marinus (strain MIT 9515): atpD (A2BYG3; by sequence model); atpA (A2BYH6; by sequence model)
- Prochlorococcus marinus (strain NATL1A): atpD (A2C4I4; by sequence model); atpA (A2C4J5; by sequence model)
- Prochlorococcus marinus (strain NATL2A): atpA (Q46J57; by sequence model); atpD (Q46J68; by sequence model)
- Prochlorococcus marinus (strain SARG / CCMP1375 / SS120): atpA (Q7VA63; by sequence model); atpD (Q7VA76; by sequence model)
- Prochlorococcus marinus subsp. pastoris (strain CCMP1986 / NIES-2087 / MED4): atpA (Q7V037; by sequence model); atpD (Q7V049; by sequence model)
- Prochloron didemni: atpD (P50003; by sequence model)
- Proteus mirabilis (strain HI4320): atpA (B4F0E5; by sequence model); atpD (B4F0E7; by sequence model)
- Protochlamydia amoebophila (strain UWE25): atpA (Q6MAJ5; by sequence model); atpA (Q6MAK5; by sequence model); atpD (Q6MAK7; by sequence model)
- Prototheca wickerhamii: atpA (O99015; by sequence model); atpB (Q9TJR9)
- Pseudarthrobacter chlorophenolicus (strain ATCC 700700 / DSM 12829 / CIP 107037 / JCM 12360 / KCTC 9906 / NCIMB 13794 / A6) (Arthrobacter chlorophenolicus): atpD (B8HAY9; by sequence model); atpA (B8HAZ1; by sequence model)
- Pseudoalteromonas atlantica (strain T6c / ATCC BAA-1087): atpA2 (Q15MU2; by sequence model); atpD2 (Q15MU4; by sequence model); atpA1 (Q15SF1; by sequence model); atpD1 (Q15SF7; by sequence model)
- Pseudoalteromonas translucida (strain TAC 125): atpA (Q3IK48; by sequence model); atpD (Q3IK50; by sequence model)
- Pseudogaltonia clavata (Cape hyacinth) (Ornithogalum clavatum): atpB (Q85V50; by sequence model)
- Pseudogemmobacter blasticus (Rhodobacter blasticus) (Fuscovulum blasticum): atpA (P05439; by sequence model); atpD (P05440; by sequence model)
- Pseudomonas aeruginosa (strain ATCC 15692 / DSM 22644 / CIP 104116 / JCM 14847 / LMG 12228 / 1C / PRS 101 / PAO1): atpA (Q9HT18; by sequence model); atpD (Q9HT20; by sequence model); fliI (Q9I4N1; by sequence model)
- Pseudomonas aeruginosa (strain LESB58): atpD (B7V791; by sequence model); atpA (B7V793; by sequence model)
- Pseudomonas aeruginosa (strain UCBPP-PA14): atpA (Q02DF2; by sequence model); atpD (Q02DF4; by sequence model)
- Pseudomonas entomophila (strain DSM 28517 / CCUG 61470 / CECT 7985 / L48): atpA (Q1I2I5; by sequence model); atpD (Q1I2I7; by sequence model)
- Pseudomonas fluorescens (strain ATCC BAA-477 / NRRL B-23932 / Pf-5): atpA (Q4K3A7; by sequence model); atpD (Q4K3A9; by sequence model)
- Pseudomonas fluorescens (strain Pf0-1): atpA (Q3K439; by sequence model); atpD (Q3K441; by sequence model)
- Pseudomonas fluorescens (strain SBW25): atpD (C3K1E6; by sequence model); atpA (C3K1E8; by sequence model)
- Pseudomonas paraeruginosa (strain DSM 24068 / PA7) (Pseudomonas aeruginosa (strain PA7)): atpD (A6VF32; by sequence model); atpA (A6VF34; by sequence model)
- Pseudomonas putida (strain ATCC 47054 / DSM 6125 / CFBP 8728 / NCIMB 11950 / KT2440): atpA (Q88BX2; by sequence model); atpD (Q88BX4; by sequence model)
- Pseudomonas putida (strain ATCC 700007 / DSM 6899 / JCM 31910 / BCRC 17059 / LMG 24140 / F1): atpD (A5WBA3; by sequence model); atpA (A5WBA5; by sequence model)
- Pseudomonas putida (strain GB-1): atpD (B0KRA8; by sequence model); atpA (B0KRB0; by sequence model)
- Pseudomonas putida (strain W619): atpD (B1JFU1; by sequence model); atpA (B1JFU3; by sequence model)
- Pseudomonas savastanoi pv. phaseolicola (strain 1448A / Race 6) (Pseudomonas syringae pv. phaseolicola (strain 1448A / Race 6)): atpA (Q48BG3; by sequence model); atpD (Q48BG5; by sequence model)
- Pseudomonas syringae pv. syringae (strain B728a): atpA (Q4ZL22; by sequence model); atpD (Q4ZL24; by sequence model)
- Pseudomonas syringae pv. tomato (strain ATCC BAA-871 / DC3000): atpA (Q87TT2; by sequence model); atpD (Q87TT4; by sequence model)
- Pseudothermotoga lettingae (strain ATCC BAA-301 / DSM 14385 / NBRC 107922 / TMO) (Thermotoga lettingae): atpA (A8F3K0; by sequence model); atpD (A8F3K2; by sequence model)
- Psilotum nudum (Whisk fern) (Lycopodium nudum): atpB (O03081; by sequence model); (Q04237; by sequence model); (Q04239; by sequence model); atpA (Q8WI30; by sequence model)
- Psychrobacter arcticus (strain DSM 17307 / VKM B-2377 / 273-4): atpA (Q4FQ35; by sequence model); atpD (Q4FQ37; by sequence model)
- Psychrobacter cryohalolentis (strain ATCC BAA-1226 / DSM 17306 / VKM B-2378 / K5): atpA (Q1Q897; by sequence model); atpD (Q1Q899; by sequence model)
- Psychrobacter sp. (strain PRwf-1): atpA (A5WBV9; by sequence model); atpD (A5WBW1; by sequence model)
- Psychromonas ingrahamii (strain DSM 17664 / CCUG 51855 / 37): atpD1 (A1SS55; by sequence model); atpA1 (A1SS62; by sequence model); atpD2 (A1T0Y9; by sequence model); atpA2 (A1T0Z1; by sequence model)
- Pteridium aquilinum (Bracken fern) (Pteris aquilina): atpB (O03079; by sequence model)
- Pteridium esculentum (Bracken fern): atpB (O03080; by sequence model)
- Pylaiella littoralis (Seaweed) (Conferva littoralis): atpB (P26532; by sequence model)
- Pyrobaculum aerophilum (strain ATCC 51768 / DSM 7523 / JCM 9630 / CIP 104966 / NBRC 100827 / IM2): atpA (Q8ZYR1; by sequence model)
- Pyrobaculum arsenaticum (strain DSM 13514 / JCM 11321 / PZ6): atpA (A4WN96; by sequence model)
- Pyrobaculum calidifontis (strain DSM 21063 / JCM 11548 / VA1): atpA (A3MXY7; by sequence model)
- Pyrobaculum islandicum (strain DSM 4184 / JCM 9189 / GEO3): atpA (A1RSF1; by sequence model)
- Pyrobaculum neutrophilum (strain DSM 2338 / JCM 9278 / NBRC 100436 / V24Sta) (Thermoproteus neutrophilus): atpA (B1YC22; by sequence model)
- Pyrococcus abyssi (strain GE5 / Orsay): atpA (Q9UXU7; by sequence model)
- Pyrococcus furiosus (strain ATCC 43587 / DSM 3638 / JCM 8422 / Vc1): atpA (Q8U4A6; by sequence model)
- Pyrococcus horikoshii (strain ATCC 700860 / DSM 12428 / JCM 9974 / NBRC 100139 / OT-3): atpA (O57728; by sequence model)
- Pyropia yezoensis (Susabi-nori) (Porphyra yezoensis): atpB (Q1XDM8; by sequence model); atpA (Q1XDP5; by sequence model)
- Ralstonia nicotianae (strain ATCC BAA-1114 / GMI1000) (Ralstonia solanacearum): atpA (Q8XU74; by sequence model); atpD (Q8XU76; by sequence model)
- Ralstonia pickettii (strain 12J): atpA (B2UGV1; by sequence model)
- Ranunculus macranthus (Large buttercup): atpA (A1XGM3; by sequence model)
- Raphanus sativus (Radish) (Raphanus raphanistrum var. sativus): YMF19 (Q06564); atpB (Q9MTG8; by sequence model)
- Renibacterium salmoninarum (strain ATCC 33209 / DSM 20767 / JCM 11484 / NBRC 15589 / NCIMB 2235): atpA (A9WNC6; by sequence model); atpD (A9WNC8; by sequence model)
- Rhizobium etli (strain ATCC 51251 / DSM 11541 / JCM 21823 / NBRC 15573 / CFN 42): atpA (Q2K3G8; by sequence model); atpD (Q2K3H0; by sequence model)
- Rhizobium etli (strain CIAT 652): atpD (B3PQ68; by sequence model); atpA (B3PQ70; by sequence model)
- Rhizobium johnstonii (strain DSM 114642 / LMG 32736 / 3841) (Rhizobium leguminosarum bv. viciae): atpA (Q1MAZ0; by sequence model); atpD (Q1MAZ2; by sequence model)
- Rhizobium leguminosarum bv. trifolii (strain WSM2304): atpD (B5ZSN7; by sequence model); atpA (B5ZSN9; by sequence model)
- Rhizobium meliloti (strain 1021) (Ensifer meliloti) (Sinorhizobium meliloti): fliI (O54249; by sequence model); atpA (Q92LK6; by sequence model); atpD (Q92LK8; by sequence model)
- Rhizorhabdus wittichii (strain DSM 6014 / CCUG 31198 / JCM 15750 / NBRC 105917 / EY 4224 / RW1) (Sphingomonas wittichii): atpA (A5V3X3; by sequence model); atpD (A5V3X5; by sequence model)
- Rhodobacter capsulatus (Rhodopseudomonas capsulata): atpA (P72245; by sequence model); atpD (P72247; by sequence model)
- Rhodococcus erythropolis (strain PR4 / NBRC 100887): atpD (C1A1X8; by sequence model); atpA (C1A1Y0; by sequence model)
- Rhodococcus jostii (strain RHA1): atpA (Q0SGP7; by sequence model); atpD (Q0SGP9; by sequence model)
- Rhodococcus opacus (strain B4): atpD (C1AVZ9; by sequence model); atpA (C1AW01; by sequence model)
- Rhodomonas salina (Pyrenomonas salina): atpA (A6MVW4; by sequence model); atpB (A6MVY0; by sequence model)
- Rhodopirellula baltica (strain DSM 10527 / NCIMB 13988 / SH1): atpD (Q7UFB5; by sequence model); atpA2 (Q7UFB7; by sequence model); atpA1 (Q7UH05; by sequence model)

Enzyme classification: EC 7.1.2.2, H(+)-transporting two-sector ATPase
Cross-references: EcoCyc ATPSYN-RXN; MetaCyc ATPSYN-RXN
Rhea entry RHEA:57720. (part 3 of 4)
